MNXR191006: Fatty-acid-CoA ligase (tetradecanoate transport via vectoral Co-A coupling)

Reaction: PMF (MNXM01) [side 1] + tetradecanoyl-CoA (MNXM1104283) [side 1] + diphosphate (MNXM11) [side 1] + AMP (MNXM728294) [side 1] = PMF (MNXM01) [side 2] + tetradecanoate (MNXM314) [side 2] + ATP (MNXM3) [side 1] + CoA (MNXM727276) [side 1]
Mass and charge balanced. Transport between compartments.
Compounds:
- PMF (MNXM01; mnx:PMF), H, charge 1, SMILES [H+]
- tetradecanoyl-CoA (MNXM1104283; chebi:57385), C35H58N7O17P3S, charge -4, SMILES CCCCCCCCCCCCCC(=O)SCCNC(=O)CCNC(=O)[C@H](O)C(C)(C)COP(=O)([O-])OP(=O)([O-])OC[C@H]1O[C@@H](N2C=NC3=C2N=CN=C3N)[C@H](O)[C@@H]1OP(=O)([O-])[O-]
- diphosphate (MNXM11; chebi:33019), HO7P2, charge -3, SMILES [H]OP(=O)([O-])OP(=O)([O-])[O-]
- AMP (MNXM728294; chebi:456215), C10H12N5O7P, charge -2, SMILES NC1=NC=NC2=C1N=CN2[C@@H]1O[C@H](COP(=O)([O-])[O-])[C@@H](O)[C@H]1O
- tetradecanoate (MNXM314; chebi:30807), C14H27O2, charge -1, SMILES CCCCCCCCCCCCCC(=O)[O-]
- ATP (MNXM3; chebi:30616), C10H12N5O13P3, charge -4, SMILES NC1=NC=NC2=C1N=CN2[C@@H]1O[C@H](COP(=O)([O-])OP(=O)([O-])OP(=O)([O-])[O-])[C@@H](O)[C@H]1O
- CoA (MNXM727276; chebi:57287), C21H32N7O16P3S, charge -4, SMILES CC(C)(COP(=O)([O-])OP(=O)([O-])OC[C@H]1O[C@@H](N2C=NC3=C2N=CN=C3N)[C@H](O)[C@@H]1OP(=O)([O-])[O-])[C@@H](O)C(=O)NCCC(=O)NCCS

The same reaction in each source database:
- BiGG FACOAL140t2pp (Fatty-acid-CoA ligase (tetradecanoate transport via vectoral Co-A coupling)): AMP C10H12N5O7P [cytosol] + H+ [cytosol] + Diphosphate [cytosol] + Tetradecanoyl-CoA (n-C14:0CoA) [cytosol] = ATP C10H12N5O13P3 [cytosol] + Coenzyme A [cytosol] + H+ [periplasm] + Tetradecanoate (n-C14:0) [periplasm]
- Rhea 51812: tetradecanoate(out) + ATP(in) + CoA(in) + H(+)(out) = tetradecanoyl-CoA(in) + AMP(in) + diphosphate(in) + H(+)(in)
